Carbon fixation pathways in prokaryotes and Glycolysis / Gluconeogenesis and Methane metabolism in Kluyveromyces lactis NRRL Y-1140
Subsystem of OptFlux repository model iOD907, a genome-scale metabolic model of Kluyveromyces lactis NRRL Y-1140. It holds 1 reaction and 2 genes.

- C00010 CoA + C00002 ATP + C00033 Acetate -> C00013 Diphosphate + C00020 AMP + C00024 Acetyl-CoA in the cytoplasmic. R00235 C3 (ATP+Acetate+CoA=>AMP+Diphosphate+Acetyl-CoA) (EC 6.2.1.1), encoded by ACS1_KLLA0A03333g or ACS2_KLLA0D17336g. KEGG R00235.

Genes: ACS1_KLLA0A03333g, ACS2_KLLA0D17336g